EC 3.4.21.109: matriptase (BRENDA) (part 8 of 8)
Reaction: cleaves various synthetic substrates with Arg or Lys at the P1 position and prefers small side-chain amino acids, such as Ala and Gly, at the P2 position

Beaulieu, A.; Gravel, E.; Cloutier, A.; Marois, I.; Colombo, E.; Desilets, A.; Verreault, C.; Leduc, R.; Marsault, E.; Richter, M.V. Matriptase proteolytically activates influenza virus and promotes multicycle replication in the human airway epithelium (2013), J. Virol., 87, 4237-4251.
Organisms: Homo sapiens
Protein: ST14 (Q9Y5Y6)
Natural substrates and products: influenza A H1 virus hemagglutinin + H2O -> ? (the soluble form of the protease is able to specifically cleave hemagglutinins from H1 virus, but not from H2 and H3 viruses, in a broad pH range)
Substrates and products: matriptase has an autocatalytic domain, RQAR. At physiological pH, matriptase is capable of cleaving both the H1 (IQSR-/-GLFG) and H3 (KQTR-/-GLFG) consensus cleavage sequences, whereas no cleavage is observed with the H2 (IESRGLFG) consensus sequence. RQRR-/-VVGG is the optimal cleavage sequence of matriptase
Inhibitors (-): hepatocyte growth factor activator inhibitor-1 (HAI-1); L-arginyl-N1-[(2S)-1-[[(2S)-1-(1,3-benzothiazol-2-yl)-5-carbamimidamido-1-oxopentan-2-yl]amino]-1-oxopropan-2-yl]-L-glutamamide (EC50 is 0.00564-0.0068 mM, the inhibitor contains a ketobenzothiazole serine trap designed based on matriptase's auto-catalytic domain (RQAR), it is a selective, slow, tight-binding inhibitor of matriptase that significantly reduces viral replication of H1N1 influenza virus, including the 2009 pandemic virus)
Function: evolution (the enzyme is a member of the TTSP family); malfunction (siRNA knockdown of matriptase by 80.0% in human bronchial epithelial cells significantly blocks influenza virus replication in these cells); a three-pronged model for the action of matriptase: activation of incoming viruses in the extracellular space in its shed form, upon viral attachment or exit in its membrane-bound and/or shed forms at the apical surface of epithelial cells, and within endosomes by its membrane-bound form where viral fusion takes place; physiological function (matriptase is a trypsin-like serine protease with specific proteolytic activity downstream of an arginine residue at the cleavage site. Matriptase proteolytically activates influenza virus and promotes multicycle replication in the human airway epithelium. Influenza viruses do not encode any proteases and must rely on host proteases for the proteolytic activation of their surface hemagglutinin proteins in order to fuse with the infected host cells)
Localisation: cell surface (apical surface of epithelial cells); endosome (membrane-bound form); extracellular; soluble
Source tissue: Calu-3 cell; epithelial cell (bronchial epithelial cells); lung (bronchial epithelium); matriptase co-localizes with hemagglutinin at the apical surface of human epithelial cells and within endosomes. No expression in A-549 cells; NCI-H292 cell; NHBE cell (primary epithelial cells)
pH range: 5-9 (broad pH range, substrate hemagglutinin H1)
Names used: influenza virus-activating protease

Chai, A.C.; Robinson, A.L.; Chai, K.X.; Chen, L.M. Ibuprofen regulates the expression and function of membrane-associated serine proteases prostasin and matriptase (2015), BMC Cancer, 15, 1025 .
Organisms: Homo sapiens
Activators (+): Ibuprofen (matriptase zymogen is down-regulated in the UROtsa cells by ibuprofen)
Expression: up-regulated (matriptase zymogen is down-regulated in the UROtsa cells by ibuprofen)
Source tissue: B6Tert-1 cell (normal trophoblast cell line); JIMT-1 cell (breast cancer cell line); UM-UC-5 cell (bladder transitional cell carcinoma cell line); UM-UC-9 cell (bladder transitional cell carcinoma cell line); UROtsa cell (normal bladder urothelial cell line)

Chen, L.M.; Chai, K.X. Matriptase cleaves the amyloid-beta peptide 1-42 at Arg-5, Lys-16, and Lys-28 (2019), BMC Res. Notes, 12, 005 .
Organisms: Homo sapiens
Substrates and products: amyloid precursor protein + H2O -> ?
Source tissue: commercial preparation
Cloning: expression in M17 cell
Application: medicine (coexpression of matriptase with amyloid precursor protein APP695 results in site-specific cleavagesof amyloid precursor protein. Replacement of Arg-601 (Arg-5 in Abeta1-42) by Ala in APP695 prevents matriptase cleavage at this site. Overexpression of matriptase in M17 cells results in a significant reduction of the endogenous amyloid precursor protein quantity)

Tamberg, T.; Hong, Z.; De Schepper, D.; Skovbjerg, S.; Dupont, D.M.; Vitved, L.; Schar, C.R.; Skjoedt, K.; Vogel, L.K.; Jensen, J.K. Blocking the proteolytic activity of zymogen matriptase with antibody-based inhibitors (2019), J. Biol. Chem., 294, 314-326 .
Organisms: Homo sapiens
Protein: ST14 (Q9Y5Y6)
Substrates and products: Ile-Pro-Arg-p-nitroanilide + H2O -> Ile-Pro + Arg-p-nitroanilide
Inhibitors (-): generation of monoclonal antibodies against mutant N164Q/R614A and use as inhibitors. Two antibodies are competitive inhibitors and able to block the activity of wild-type full-length matriptase in complex biological samples by binding near the active site
KM: 0.256 mM for Ile-Pro-Arg-p-nitroanilide (mutant N164Q/R614A, 37°C, pH 7.4); 0.387 mM for Ile-Pro-Arg-p-nitroanilide (wild-type, pH 7.4, 37°C)
kcat: 7700 s-1 for Ile-Pro-Arg-p-nitroanilide (mutant N164Q/R614A, 37°C, pH 7.4); 390000 s-1 for Ile-Pro-Arg-p-nitroanilide (wild-type, pH 7.4, 37°C)
kcat/KM: 30078 mM-1 s-1 for Ile-Pro-Arg-p-nitroanilide (mutant N164Q/R614A, 37°C, pH 7.4); 1011000 mM-1 s-1 for Ile-Pro-Arg-p-nitroanilide (wild-type, pH 7.4, 37°C)
Variants: N164Q (mutation introduced to avoid N-glycosylation); N164Q/R614A (mutation at activation cleavage site, variant is locked in the zymogen form, about 3% of wild-type activity); N164Q/R614A/S805A (mutation at activatio, plus mutant cleavage site, variant is locked in the zymogen form, plus mutation S805A to prevent unwanted proteolytic degradation during crystallization)
Crystal structure: mutant N164Q/R614A/S805A, to 2.5 A resolution. The structure of zymogen matriptase reveals a classical chymotrypsin-like zymogen fold
Cloning: expression in Pichia pastoris

Wu, C.J.; Feng, X.; Lu, M.; Morimura, S.; Udey, M.C. Matriptase-mediated cleavage of EpCAM destabilizes claudins and dysregulates intestinal epithelial homeostasis (2017), J. Clin. Invest., 127, 623-634 .
Organisms: Homo sapiens
Substrates and products: EpCAM + H2O -> ? (i.e. epithelial cell adhesion molecule CD326)
Function: physiological function (loss of cell surface protease inhibitor HAI-2 in intestinal epithelial cells leads to unrestrained matriptase activity and efficient cleavage of epithelial cell adhesion molecule EPCAM. Congenital tufting enteropathy-associated HAI-2 mutant proteins exhibit reduced ability to inhibit matriptase and also fail to efficiently stabilize claudin-7 in intestinal epithelial cells)
Source tissue: commercial preparation
Application: medicine (loss of cell surface protease inhibitor HAI-2 in intestinal epithelial cells leads to unrestrained matriptase activity and efficient cleavage of epithelial cell adhesion molecule EPCAM. Congenital tufting enteropathy-associated HAI-2 mutant proteins exhibit reduced ability to inhibit matriptase and also fail to efficiently stabilize claudin-7 in intestinal epithelial cells)

Paszti-Gere, E.; Barna, R.F.; Ujhelyi, G.; Steinmetzer, T. Interaction exists between matriptase inhibitors and intestinal epithelial cells (2016), J. Enzyme Inhib. Med. Chem., 31, 736-741 .
Organisms: Sus scrofa
Protein: ST14 (F1S6D6)
Substrates and products: butyloxycarbonyl-Gln-Ala-Arg-7-amido-4-methylcoumarin + H2O -> ?
Inhibitors (-): 3-[(2S)-2-[[(2',4'-dimethoxybiphenyl-3-yl)sulfonyl]amino]-3-(4-[2-(methylcarbamoyl)aminoethyl]piperidin-1-yl)-3-oxopropyl]benzenecarboximidamide; 3-[(2S)-3-[4-(2-aminoethyl)piperidin-1-yl]-2-[[(2',4'-dichlorobiphenyl-3-yl)sulfonyl]amino]-3-oxopropyl]benzenecarboximidamide; 4-(2-aminoethyl)-benzosulphonylfluoride (nonselective inhibitor)
Function: physiological function (suppression of matriptase activity by inhibitors 3-[(2S)-2-[[(2',4'-dimethoxybiphenyl-3-yl)sulfonyl]amino]-3-(4-[2-(methylcarbamoyl)aminoethyl]piperidin-1-yl)-3-oxopropyl]benzenecarboximidamide and 3-[(2S)-3-[4-(2-aminoethyl)piperidin-1-yl]-2-[[(2',4'-dichlorobiphenyl-3-yl)sulfonyl]amino]-3-oxopropyl]benzenecarboximidamide leads to decreased transepithelial electrical resistance of the cell monolayer and to an enhanced transport of fluorescently labelled dextran)
Source tissue: IPEC-J2 cell (intestinal IPEC-J2 cell monolayer)

Maiwald, A.; Hammami, M.; Wagner, S.; Heine, A.; Klebe, G.; Steinmetzer, T. Changing the selectivity profile - from substrate analog inhibitors of thrombin and factor Xa to potent matriptase inhibitors (2016), J. Enzyme Inhib. Med. Chem., 31, 89-97 .
Organisms: Homo sapiens
Protein: ST14 (Q9Y5Y6)
Inhibitors (-): D-hTyr-Ala-4-amidinobenzylamide (compound has a 10fold reduced activity against thrombin and factor Xa)
Ki: 0.000026 mM for D-hTyr-Ala-4-amidinobenzylamide (pH 8.0, temperature not specified in the publication)
Crystal structure: in complex with inhibitor D-hTyr-Ala-4-amidinobenzylamide
Names used: ST14; suppressor of tumorigenicity 14 protein

Damalanka, V.C.; Han, Z.; Karmakar, P.; ODonoghue, A.J.; La Greca, F.; Kim, T.; Pant, S.M.; Helander, J.; Klefstroem, J.; Craik, C.S.; Janetka, J.W. Discovery of selective matriptase and hepsin serine protease inhibitors useful chemical tools for cancer cell biology (2019), J. Med. Chem., 62, 480-490 .
Organisms: Homo sapiens
Protein: ST14 (Q9Y5Y6)
Substrates and products: Boc-QAR-Amc + H2O -> ?
Inhibitors (-): 9-fluorenylmethyloxycarbonyl-GR-ketobenzothiazole (potent and selective inhibitor for matriptase over hepsin)
Ki: 0.00000013 mM for 9-fluorenylmethyloxycarbonyl-GR-ketobenzothiazole (pH not specified in the publication, temperature not specified in the publication)
Function: physiological function (hepsin alone and not matriptase or HGFA plays a key role in diminishing epithelial cell membrane integrity through degradation of desmogelin-2 in breast cancer cells)
Crystal structure: molecular docking of inhibitor. The P1 and P2 binding sites are occupied by the conserved Arg and then the variable second side chain, respectively. The 9-fluorenylmethyloxycarbonyl group forms pi-pi interactions with the conserved Trp in the P4 pocket

Drees, L.; Koenigsmann, T.; Jaspers, M.H.J.; Pflanz, R.; Riedel, D.; Schuh, R. Conserved function of the matriptase-prostasin proteolytic cascade during epithelial morphogenesis (2019), PLoS Genet., 15, e1007882 .
Organisms: Drosophila melanogaster
Protein: Np (A1Z7M3) (isoform A)
Substrates and products: dumpy + H2O -> ? (i.e. a zona pellucida-domain protein); tracheal-prostasin zymogen + H2O -> ?
Function: physiological function (notopleural is a functional homologue of matriptase. Notopleural mediates morphogeneisis and remodeling of apical extracellular matrix during tracheal system development and is essential for maintenance of the transepithelial barrier function. Notopleural degrades the zona pellucida-domain protein Dumpy, a component of the transient tracheal apical extracellular matrix. Notopleural cleaves tracheal-prostasin zymogen and the zona pellucida-domain of the extracellular matrix protein Piopio in vitro)
Names used: notopleural

BRENDA reference 755167
Organisms: Homo sapiens
Inhibitors (-): HAI-1 (inhibitor of matriptase in skin)
Function: physiological function (HAI-1 but not HAI-2 is the prominent inhibitor for prostasin and matriptase in skin. The limited role for HAI-2 in the inhibition of matriptase and prostasin is the result of its primarily intracellular localization in basal and spinous layer keratinocytes, which probably prevents the HAI-2 from interacting with active prostasin or matriptase)
Source tissue: HaCaT cell; skin
Subunits: x * 74000, matriptase zymogen, SDS-PAGE